Curated chemical-gene interactions, Comparative Toxicogenomics Database (part 5 of 9)
Organism: Rattus norvegicus

- Pam, Pank3, Papss2, Parp1, Parp14, Parvb, Pcdh19, Pcolce, Pcolce2, Pdcd10, Pdcd4, Pde2a, Pdgfb, Pdgfc, Pdgfrb, Pdia3, Pdia4, Pdia6, Pdlim1, Pdpn, Peak1, Pebp1, Peli2, Pfdn1, Pfdn5, Pfn1, Pgk1, Phf14, Phyh, Phyhd1, Pi16, Picalm, Pigt, Pik3cd, Pik3ip1, Pik3r1, Pik3r5, Pilrb2l2, Pkig, Pkp4, Pla1a, Pla2g2a, Pla2g2d, Plat, Plec, Plek, Plekha2, Plekha5, Plekho1, Plin2, Plod2, Plp2, Plpp3, Pls3, Plscr1, Pltp, Plxnb2, Pmp22, Pnisr, Pnn, Pnoc, Podxl, Polr2m, Postn, Pou2f2, Ppfibp1, Ppib, Ppp1ca, Ppp1r12a, Ppp1r14b, Ppp1r18, Ppp1r21, Ppp3ca, Ppp6r1, Prcp, Prdx4, Prdx5, Prdx6, Prelp, Prf1, Prkag2, Prl8a2, Prnp, Prpf4b, Prps2, Psap, Psd4, Psip1, Psmb10, Psmb9, Psmc3, Psmd8, Psme1, Psme2, Pstpip1, Ptms, Ptn, Ptpn12, Ptpn22, Ptpn6, Ptpn7, Ptprc, Ptprcap, Pttg1, Pycard, R3hdm1, Rab13, Rab27a, Rab8a, Rab8b, Rac1, Rac2, Racgap1, Rai14, Ralbp1, Ramp1, Ramp2, Ramp3, Rapgef6, Rara, Rarres1, Rarres2, Rasa3, Rasgrp2, Rassf5, Rbl2, Rbpj, Rcn3, Reep3, Renbp, Resf1, Rfc2, Rftn1, Rgs1, Rgs10, Rhoa, Rhoc, Rhof, Rhoj, Rif1, Rinl, Rnaset2, Rnf13, Rnf144a, Rnh1, Rock2, Rpl10a, Rpl11, Rpl12, Rpl17 (PMID 34747641)
- Rpl18a, Rpl23, Rpl24, Rpl29, Rpl3, Rpl35, Rpl37a, Rplp0, Rplp1, Rpn1, Rprm, Rprml, Rps10l1, Rps12, Rps14, Rps15, Rps2, Rps20, Rps27, Rps6ka1, Rps7, Rps8, Rpsa, Rras2, Rsbn1l, Rsrp1, RT1-A1, RT1-Ba, RT1-Bb, RT1-CE10, RT1-CE16, RT1-CE4, RT1-CE5, RT1-Da, RT1-Db1, RT1-N3, RT1-T24-3, RT1-T24-4, Rtp4, Runx1, Runx2, Runx3, S100a10, S100a13, S100a4, S100a6, S100b, Samd4b, Samd9, Sar1a, Sash1, Sash3, Sat1, Sbsn, Scara5, Scarb1, Scd2, Scgb1a1, Scimp, Scpep1, Sdc2, Sdcbp, Sdf2l1, Sdhb, Sdhd, Sec61b, Selenof, Selenom, Selp, Sem1, Sema4a, Sema6d, Septin8, Septin12, Septin2, Septin9, Serpinb6b, Serpinf1, Serping1, Serpinh1, Sesn3, Set, Sfpq, Sfrp1, Sfrp4, Sfxn1, Sgpp1, Sh2b3, Sh2d1a, Sh3glb1, Shc1, Shc2, Shisa5, Siae, Siglec1, Sin3b, Sipa1, Sipa1l1, Siva1, Ska1, Skap2, Slamf8, Slc10a6, Slc15a3, Slc25a17, Slc25a4, Slc25a5, Slc28a2, Slc29a3, Slc2a1, Slc31a2, Slc44a1, Slc44a2, Slc6a8, Slc9a9, Slco2b1, Slf2, Slfn9, Slfn2, Slfn4, Slfn5, Slit3, Slk, Smagp, Smap2, Smarcd2, Smc2, Smc4, Smc6, Smim14, Smpdl3a, Snrpd2, Snrpe, Snx5, Snx6, Socs2, Son, Sort1, Sp110, Spag9, Sparc, Sparcl1, Spc24, Spcs2, Sphk1, Spi1, Spn, Spns2, Spon1, Spp1 (PMID 34747641)
- Sptan1, Sptssa, Sri, Srrm1, Srrm2, Srsf3, Ssc5d, Ssr2, Ssr3, Ssr4, St13, St3gal1, St3gal6, St6galnac4, Stab1, Stard10, Stat1, Stat3, Stc1, Steap2, Steap3, Steap4, Stk4, Stom, Stub1, Stx2, Stxbp5, Sulf2, Swap70, Synm, Tab2, Tac3, Taldo1, Tap1, Tars1, Tax1bp1, Tax1bp3, Tbc1d10c, Tceal8, Tcf23, Tcf4, Tdo2, Tecr, Tekt3, Tent5b, Tex264, Tf, Tfpi, Tgfb2, Tgfbi, Tgfbr3, Thbd, Thbs1, Tifab, Timm8b, Timp1, Timp2, Timp3, Tinagl1, Tjp1, Tk1, Tkt, Tll1, Tln1, Tm4sf1, Tmed3, Tmem150a, Tmem176a, Tmem176b, Tmem255b, Tmem256, Tmem47, Tmem88, Tmem9, Tmpo, Tmsb10, Tmsb4x, Tnfaip6, Tnfaip8l2, Tnfrsf11b, Tnfrsf12a, Tnfrsf1a, Tnfsf10, Cnot12, Tnrc6b, Tns3, Tob1, Tor1aip2, Tpgs2, Tpm1, Tpm2, Tpm3, Tpm4, Tpp1, Tpr, Tprg1l, Tpst1, Tpx2, Traf1, Trafd1, Trappc14, Trex1, Tril, Trpv2, Tsc22d1, Tsc22d3, Tspan3, Tspan6, Tspan7, Tspan8, Ttc28, Ttc39c, Ttyh3, Tuba1a, Tubb2a, Tubb5, Tut7, Twf2, Twsg1, Txk, Txn1, Txndc5, Txnip, Tyrobp, U2af1, Uap1, Uba52, Ubc, Ube2c, Ube2g2, Ube2s, Ucp2, Ugcg, Ugdh, Ugp2, Ugt1a5, Unc119, Unc5b, Upp1, Uqcr10, Uqcrh, Usp1, Usp24, Utrn, Vapa, Vasp, Vat1, Vcam1, Vcan, Vcl (PMID 34747641)
- Vdac2, Vdr, Vegfa, Vegfd, Vgll4, Vldlr, Vmp1, Wapl, Was, Wdfy1, Wfdc1, Wfdc18, Wipf1, Wipi1, Wnk1, Wt1, Xcl1, Ybx3, Ywhaq, Zbtb32, Zc3h12d, Zc3h13, Zc3h15, Zcchc24, Zfp622, Zyx (PMID 34747641)
- Abca5, Acer1, Adamts14, Adcy7, Adgrg6, Aldh1a3, Angpt1, Ankrd44, Ankrd55, Ano1, Asic2, Atp13a3, Atxn1, Bhlha15, C13h1orf115, C2cd4b, C5h8orf34, Cavin4, Cbfb, Cd99, Cdyl, Celf2, Cldn5, Clic5, Clstn3, Col10a1, Col14a1, Col4a3, Coro6, Cpe, Crim1, Csf2ra, Cxcl9, Cyp2b2, Dalrd3, Dennd1b, Dmd, Dnajb9, Dtna, Fam222a, Fcgrt, Flrt2, Foxn3, Fxyd2, Gab2, Gca, Gpr158, Grhl1, Hes6, Hmga2, Hmgn5, Hrc, Hspb7, Hspb8, Ifi27, Ifi47, Igsf11, Iqgap2, Kbtbd8, Kcp, Klhl4, Lcor, Lcorl, Lipe, Lpp, Ly6h, Magi1, Mbnl3, Med27, Mpped2, Mpz, Mroh7, Mrps24, Myh7, Myo7b, Myo9a, Myom2, Nckap5, Nfib, Noct, Npat, Nptx2, Pde7b, Pdzk1, Pfkfb3, Phc3, Pole3, Polr1h, Ppara, Ppp1r14a, Ppp3r1, Prex2, Ptprt, Rab29, Rasgrp1, Rbfox1, Rhoxf2b, Ripor3, Rnf207, Robo2, Rpl41, Rps18l3, Rps21, Rps27a-ps1, Rxfp2, Ryr1, S100a16, Scrn2, Sdsl, Sema3c, Serpine1, Sez6l, Sfmbt1, Sgcd, Shank2, Slc15a2, Slc16a11, Slc32a1, Slc4a4, Slc7a4, Slc8a1, Spsb4, Stxbp6, Sycp1, Syn3, Tasor, Tbc1d4, Tef, Tg, Tma7, Tmem205, Trappc6a, Trim50, Tubb3, Vnn3, Vom2r37, Vps13a, Vxn, Wasf3, Ypel3, Ythdf3, Zeb2, Zfp865 (PMID 32109520)
- Agrp, Ghsr, Hcrt, Hcrtr2, Hdc, Hrh1, Insr, Lepr, Mc4r, Npy, Npy5r, Nts, Pmch, Sdc3 (PMID 15977195)
- Igfbp3, Nr1i3, Pcp4l1, Pxdc1 (PMID 31511937)
- Abcb1b, Abcc2, Ahr (PMID 28341572)
- Brd2, Rps4x, Snip1 (PMID 33387578)
- Esr1, Ifi44, Siglecf (PMID 23238561)
- Amh, Amhr2 (PMID 32234510)
- Gpx1, Sox3 (PMID 12225545)
- Bdnf (PMID 12606293)
- Cyp19a1 (PMID 18284931)
- Hmox1 (PMID 18657588)
- Ptgs2 (PMID 39580082)
- Stkld1 (PMID 22808131)

The compound results in decreased expression of protein:
- Actg1, Atp5f1a, Cct3, Cfl1, Cltb, Eef2, Eif4b, Eno1, Fasn, Gsta4, H2ac1, H2ac18, H3f3b, H4C16, Hdgfl2, Hist1h2bg, Hk1, Hsp90ab1, Hspa1b, Hspa5, Hspa8, Khsrp, Lmnb1, Mcm6, Myh9, Nucleolin, Nme2, Nolc1, Npm1, Nup50, Pdap1, Pdia4, Pkm, Plec, Ppib, Ppm1g, Prdx6, Rpl10, Rpl13, Rpl13a, Rpl18, Rpl23, Rpl24, Rpl35a, Rpl4, Rpl7a, Rpl8, Rps15, Rps23, Rps3, Rps3a, Rps4x, Rps5, Rps6, Rps7, Rps9, Set, Sptan1, Stip1, Tars1, Tpm4, Uba52, Vcp, Vim (PMID 16548065)
- Anxa2, Atic, Calr, Cct2, Lmna, Psma6, Rab11a, Tcp1 (PMID 19201780)
- Cyp2e1, Cyp2j3, Kmo, Slc27a5, Slco1a1, Snrk (PMID 31511937)
- Aifm1, Ass1, Ca3, Sult1a1 (PMID 16497791)
- Bax, Bcl2, Bcl2l1 (PMID 15965093)
- Ahr, Ptgs2 (PMID 12128104)
- Amy2a3, Cckar (PMID 15716480)
- Bmp15, Gdf9 (PMID 30172648)
- Cat, Gsr (PMID 19686823)
- Cldn5, Tjp1 (PMID 26582458)
- Igf1, Pck1 (PMID 15703265)
- Lhb, Star (PMID 16254025)
- Nsf, Phb1 (PMID 19492234)
- Pcsk1, Pcsk2 (PMID 10919282)
- Brca1 (PMID 24136580)
- Cyp17a1 (PMID 17291543)
- Egfr (PMID 8403215)
- Fshb (PMID 22493514)
- Gja1 (PMID 23085979)
- Gjb1 (PMID 12419834)
- Grin1 (PMID 14984010)
- Grin2b (PMID 16839606)
- Igf2 (PMID 26455773)
- Jun (PMID 8625438)
- Ltc4s (PMID 28487374)
- Pgrmc1 (PMID 12361703)
- Scgb2a1 (PMID 11099645)
- Slc19a1 (PMID 20451541)
- Slc1a2 (PMID 26988466)
- Tp53 (PMID 8640813)

The compound results in increased expression of protein:
- Ak3, Casc3, Cast, Cyb5r3, Gsta3, H1f6, Hsp90b1, Jpt1, Khdrbs1, Myl12b, Pafah1b2, Ptbp1, Slc25a4, Sod2, Top1 (PMID 16548065)
- Alad, Apoa4, Erp29, Hint1, Hp, Pbld1, Pebp1, Pgam1, Psmb3, Pzp2, Rplp0, Ttr (PMID 15822908)
- Actg1, Hspa8, Psmb4, Psmc2, Tpm1, Tpm2, Tpm4, Vcp, Vim (PMID 19201780)
- Cyp1a2, Cyp2d4, Gapdh, Golga2, Gstm2, Hspa5, Phb1, Prdx4, Sod1 (PMID 12361703)
- Arnt, Nr3c1, Pgr, Plat, Plau, Serpinb2, Serpine1 (PMID 12128104)
- Aldh3a1, Apoa1, Pon3, Selenbp1, Tf (PMID 16497791)
- Cbr1, Gstm7, Lrpap1, Ppid, Selenbp1 (PMID 19492234)
- Abcb1a, Abcc2, Abcg2 (PMID 21048045)
- Ccnd1, Ctnnb1, Il1b (PMID 24231000)
- Igtp, Impa2, Ryr1 (PMID 31511937)
- Bcl2, Bcl2l1 (PMID 15965093)
- Ddit4, Dmbt1 (PMID 30621213)
- Fshb, Lhb (PMID 16141434)
- Hmox1, Mt1a (PMID 11521753)
- Ahr (PMID 11509025)
- Ahrr (PMID 29935225)
- Alox5 (PMID 28487374)
- Amh (PMID 32234510)
- Ar (PMID 11099645)
- Birc5 (PMID 25843524)
- Ccna2 (PMID 15592923)
- Cdkn1b (PMID 14742689)
- Cebpb (PMID 21777668)
- Cyp1a1 (PMID 10190573)
- Cyp1b1 (PMID 16237193)
- Ddit3 (PMID 24932542)
- Esr1 (PMID 11399792)
- Foxq1 (PMID 23196670)
- Igf2 (PMID 17407073)
- Nos2 (PMID 23969120)
- Rack1 (PMID 16797713)
- Tshb (PMID 11836014)
- Vdac2 (PMID 17998243)

The compound results in increased phosphorylation of protein:
- Arnt, Cdk1, Dennd5a, Jpt1, Kif4a, Mapk14, Marcksl1, Med24, Mtdh, Ncbp1, Nelfe, Prkra, Trim28, Ubxn4, Zfp36l1 (PMID 23298284)
- Eif2ak3, Eif2s1, Ern1 (PMID 24932542)
- Akt1, Gsk3b (PMID 24231000)
- Atf2, Creb1 (PMID 15897893)
- Mapk1, Mapk3 (PMID 30621213)
- Egfr (PMID 10401681)
- Mdm2 (PMID 15459018)
- Prkaa1 (PMID 15703265)

The compound results in decreased phosphorylation of protein:
- Arhgef26, Atxn2, Cby1, Cdc42ep1, Dpf2, Prag1, Rabgap1, Rbms2, Senp3 (PMID 23298284)
- Akt1, Akt1s1, Gsk3a, Gsk3b, Irs1, Irs2, Rps6, Tsc2 (PMID 23639626)
- Cbl (PMID 9918770)

The compound results in increased activity of protein:
- Akr1c14, Cyp1b1, Nqo1 (PMID 19497421)
- Ahr (PMID 11133817)
- Ar (PMID 10771140)
- Blvra (PMID 18657588)
- Casp3 (PMID 20302886)
- Cyp1a1 (PMID 10190573)
- Cyp1a2 (PMID 12062927)
- Gsta2 (PMID 7587946)
- Lrat (PMID 11097864)
- Nmt2 (PMID 11731439)
- Src (PMID 15592923)
- Tert (PMID 16327978)

The compound results in decreased activity of protein:
- Cyp2c11, Cyp2c13 (PMID 16781091)
- Alpl (PMID 11018766)
- Cat (PMID 11836019)
- Cyp19a1 (PMID 16141434)
- Cyp1a2 (PMID 15659567)
- Gsr (PMID 12355564)
- Pck1 (PMID 15703265)
- Slc19a1 (PMID 20451541)
- Sord (PMID 32031418)

The compound results in increased methylation of gene:
- Abcg1, Dscaml1, Fbxl16, Kcnk13, Ly86, Ubash3b (PMID 26431795)
- Igf2 (PMID 31063829)

The compound results in increased localization of protein:
- Prkca, Prkcb, Prkcd, Prkce (PMID 17222441)
- Ahr (PMID 22159698)
- Src (PMID 10401681)

The compound affects the localization of protein:
- Ahr (PMID 14742689)
- Camk4 (PMID 17973980)
- Cyp1a1 (PMID 16959395)
- Prkcb (PMID 16797713)

The compound results in increased metabolism of gene:
- Egfr, Pheta1, Mc5r, Ppp1r27 (PMID 32277265)

The compound affects the expression of protein:
- Ahr (PMID 11755109)
- Cyp19a1 (PMID 18284931)
- Hmox1 (PMID 18657588)

The compound results in increased degradation of protein:
- Mdm2, Tp53 (PMID 15459018)
- Ahr (PMID 16085934)

The compound results in increased expression of:
- Ahr (PMID 16704060)
- Ahrr (PMID 24136580)
- Mmp13 (PMID 17003102)

The compound results in increased secretion of protein:
- Ins1, Lamp1 (PMID 19546254)
- Fshb (PMID 16177221)

The compound binds to protein:
- Ahr (PMID 10101030)
- Msmb (PMID 3940634)

The compound results in increased cleavage of protein:
- Atf6, Casp3 (PMID 24932542)

The compound results in decreased methylation of gene:
- Cpne4 (PMID 26431795)
- Igf2 (PMID 17407073)

The compound results in decreased metabolism of gene:
- Hspa8, Or8s8 (PMID 32277265)

The compound affects the folding of protein:
- Ahr (PMID 2173716)

The compound analog results in increased activity of protein:
- Ahr (PMID 28669845)

The compound results in increased activity of promoter:
- Ahr (PMID 20558275)

The compound results in increased methylation of promoter:
- Brca1 (PMID 24136580)

The compound results in decreased expression of protein alternative form:
- Cck (PMID 10919282)

The compound results in increased methylation of promoter alternative form:
- Cdkn2a (PMID 26431795)

The compound results in increased expression of mRNA alternative form:
- Flt1 (PMID 24475139)

The compound results in decreased secretion of protein:
- Gnrh1 (PMID 19490993)

The compound affects the methylation of gene:
- Igf2 (PMID 26455773)

The compound results in increased degradation of promoter:
- Lhcgr (PMID 12770741)

The compound results in increased stability of mRNA:
- Plau (PMID 10833433)

The compound results in decreased expression of mRNA alternative form:
- RT1-CE5 (PMID 20059583)

The compound affects the activity of protein:
- Sp1 (PMID 11926288)

Interactions in context:
- AHR protein alternative form affects the reaction [the compound results in decreased expression of A2M mRNA] (PMID 21215274)
- the compound results in increased expression of and results in increased activity of ABCB1 protein (PMID 22472606)
- AHR protein alternative form affects the reaction [the compound results in decreased expression of ABCB9 mRNA] (PMID 21215274)
- the compound results in increased expression of and results in increased activity of ABCC2 protein (PMID 22472606)
- AHR protein alternative form affects the reaction [the compound results in decreased expression of ABCC8 mRNA] (PMID 21215274)
- AHR protein alternative form affects the reaction [the compound results in decreased expression of ABCC9 mRNA] (PMID 21215274)
- the compound results in increased expression of and results in increased activity of ABCG2 protein (PMID 22472606)
- the compound affects the reaction [NGF protein results in increased activity of ACHE protein] (PMID 27502150)
- AHR protein alternative form affects the reaction [the compound results in decreased expression of ADAM11 mRNA] (PMID 21215274)
- AHR protein alternative form affects the reaction [the compound results in decreased expression of ADAM15 mRNA] (PMID 21215274)
- AHR protein alternative form affects the reaction [the compound results in decreased expression of ADAP2 mRNA] (PMID 21215274)
- AHR protein alternative form affects the reaction [the compound results in decreased expression of AFP mRNA] (PMID 21215274)
- [the compound co-treated with LEP protein] affects the expression of AGRP mRNA (PMID 15977195)
- AHR protein alternative form affects the reaction [the compound results in decreased expression of AGT mRNA] (PMID 21215274)
- AHR protein alternative form affects the reaction [the compound results in decreased expression of AGTR1A mRNA] (PMID 21215274)
- 1,10-phenanthroline inhibits the reaction [the compound binds to AHR protein] (PMID 1322109)
- 1,10-phenanthroline inhibits the reaction [the compound promotes the reaction [AHR protein binds to CYP1A1 enhancer]] (PMID 1322109)
- 1,2,5,6-dibenzanthracene inhibits the reaction [the compound binds to AHR protein] (PMID 3005314, 3024361)
- 1,7-phenanthroline inhibits the reaction [the compound binds to AHR protein] (PMID 1322109)
- 1,7-phenanthroline inhibits the reaction [the compound promotes the reaction [AHR protein binds to CYP1A1 enhancer]] (PMID 1322109)
- 2,2',4,4',5-brominated diphenyl ether inhibits the reaction [the compound results in increased activity of AHR protein] (PMID 16601081)
- 2,2',4,4'-tetrabromodiphenyl ether inhibits the reaction [the compound results in increased activity of AHR protein] (PMID 16601081)
- 2-(2-amino-3-methoxyphenyl)-4H-1-benzopyran-4-one inhibits the reaction [the compound binds to AHR protein] (PMID 9495809)
- 2,3,3',4,4',5-hexachlorobiphenyl inhibits the reaction [the compound results in increased activity of AHR protein] (PMID 11339718)
- 2,3,3',4,4',5-hexachlorobiphenyl promotes the reaction [the compound results in increased activity of AHR protein] (PMID 15352264)
- 2,3-diaminotoluene inhibits the reaction [the compound binds to AHR protein] (PMID 8685904)
- 2,4,5,2',4',5'-hexachlorobiphenyl inhibits the reaction [the compound results in increased activity of AHR protein] (PMID 11339718, 15352264)
- 2,4-diaminotoluene inhibits the reaction [the compound binds to AHR protein] (PMID 8685904)
- 2-mercaptomethylbenzimidazole inhibits the reaction [the compound binds to AHR protein] (PMID 14742684)
- 2-methyl-2H-pyrazole-3-carboxylic acid (2-methyl-4-o-tolylazophenyl)amide inhibits the reaction [the compound binds to and results in increased activity of AHR protein] (PMID 20634293)
- [2-methyl-2H-pyrazole-3-carboxylic acid (2-methyl-4-o-tolylazophenyl)amide results in decreased activity of AHR protein] inhibits the reaction [the compound results in increased expression of CYP1A1 protein] (PMID 23196670)
- 3,3'-diindolylmethane inhibits the reaction [the compound binds to AHR protein] (PMID 8384853)
- 3,4,3',4'-tetrachlorobiphenyl promotes the reaction [the compound results in increased activity of AHR protein] (PMID 15352264)
- 3,4,5,3',4'-pentachlorobiphenyl promotes the reaction [the compound results in increased activity of AHR protein] (PMID 15352264)
- 3',4'-dimethoxyflavone inhibits the reaction [the compound binds to and results in increased activity of AHR protein] (PMID 11099636)
- 4,7-phenanthroline inhibits the reaction [the compound binds to AHR protein] (PMID 1322109)
- 4,7-phenanthroline inhibits the reaction [the compound promotes the reaction [AHR protein binds to CYP1A1 enhancer]] (PMID 1322109)
- 4'-bromoflavone inhibits the reaction [the compound binds to AHR protein] (PMID 8866830)
- 4'-chloroflavone inhibits the reaction [the compound binds to AHR protein] (PMID 8866830)
- 4'-iodoflavone inhibits the reaction [the compound binds to AHR protein] (PMID 8866830)
- 4'-methoxyflavone inhibits the reaction [the compound binds to AHR protein] (PMID 8866830)
- 6-chrysenamine inhibits the reaction [the compound binds to AHR protein] (PMID 3005314)
- 6-methyl-1,3,8-trichlorodibenzofuran inhibits the reaction [the compound results in increased activity of AHR protein] (PMID 7669069)
- 6-methyl-1,3,8-trichlorodibenzofuran inhibits the reaction [[the compound results in increased activity of AHR protein] which results in increased expression of CYP1A1 mRNA] (PMID 7669069)
- 6-methyl-1,3,8-trichlorodibenzofuran inhibits the reaction [the compound results in increased localization of and results in increased activity of AHR protein] (PMID 1329656)
- Adenosine Diphosphate affects the folding of [the compound binds to AHR protein] (PMID 1848756)
- Adenosine Triphosphate affects the folding of [the compound binds to AHR protein] (PMID 1848756)
- Adenylyl Imidodiphosphate affects the folding of [the compound binds to AHR protein] (PMID 1848756)
- AHR affects the reaction [the compound results in increased expression of CCNA2 protein] (PMID 17141280)
- AHR affects the susceptibility to the compound (PMID 20403408)
- AHR gene affects the susceptibility to the compound (PMID 15746008)
- AHR gene mutant form inhibits the reaction [the compound results in decreased phosphorylation of AKT1 protein] (PMID 23639626)
- AHR gene mutant form inhibits the reaction [the compound results in decreased phosphorylation of EIF4EBP1 protein] (PMID 23639626)
- AHR gene mutant form inhibits the reaction [the compound results in decreased phosphorylation of MAPK1 protein] (PMID 23639626)
- AHR gene mutant form inhibits the reaction [the compound results in decreased phosphorylation of MAPK3 protein] (PMID 23639626)
- AHR gene mutant form inhibits the reaction [the compound results in increased expression of AHRR mRNA] (PMID 23859880, 27590929)
- AHR gene mutant form inhibits the reaction [the compound results in increased expression of CYP1A1 mRNA] (PMID 23859880, 23871856, 27590929)
- AHR gene mutant form inhibits the reaction [the compound results in increased expression of CYP1A1 protein] (PMID 23639626)
- AHR gene mutant form inhibits the reaction [the compound results in increased expression of CYP1A2 mRNA] (PMID 23859880)
- AHR gene mutant form inhibits the reaction [the compound results in increased expression of CYP1B1 mRNA] (PMID 23859880, 27590929)
- AHR gene mutant form inhibits the reaction [the compound results in increased expression of IGFBP4 protein] (PMID 23639626)
- AHR gene mutant form inhibits the reaction [the compound results in increased expression of NPY mRNA] (PMID 23871856)
- AHR gene mutant form promotes the reaction [the compound results in increased expression of GNRH1 mRNA] (PMID 23871856)
- AHR gene mutant form results in decreased susceptibility to the compound (PMID 15240895, 19336978, 23859880)
- AHR mRNA promotes the reaction [the compound results in decreased expression of LTC4S mRNA] (PMID 28487374)
- AHR mRNA promotes the reaction [the compound results in increased chemical synthesis of Leukotriene B4] (PMID 28487374)
- AHR mRNA promotes the reaction [the compound results in increased expression of ALOX5 mRNA] (PMID 28487374)
- AHR mRNA promotes the reaction [the compound results in increased expression of CYP1A1 mRNA] (PMID 28487374)
- AHR mutant form inhibits the reaction [AHR results in increased susceptibility to the compound] (PMID 19371626)
- AHR mutant form inhibits the reaction [the compound results in increased expression of CCND1 protein] (PMID 24231000)
- AHR mutant form inhibits the reaction [the compound results in increased expression of TNF protein] (PMID 23583884)
- AHR mutant form inhibits the reaction [the compound results in increased phosphorylation of AKT1 protein] (PMID 24231000)
- AHR protein affects the reaction [the compound affects the localization of PRKCB protein] (PMID 16797713)
- AHR protein affects the reaction [the compound results in increased expression of AHRR mRNA] (PMID 34747641)
- AHR protein affects the reaction [the compound results in increased expression of AKR1C14 mRNA] (PMID 19497421)
- AHR protein affects the reaction [the compound results in increased expression of CYP1A1 mRNA] (PMID 10426807, 11259609, 19497421)
- AHR protein affects the reaction [the compound results in increased expression of CYP1A1 protein] (PMID 14742689)
- AHR protein affects the reaction [the compound results in increased expression of CYP1B1 mRNA] (PMID 19497421, 23196670, 34747641)
- AHR protein affects the reaction [the compound results in increased expression of FOXQ1 mRNA] (PMID 23196670)
- AHR protein affects the reaction [the compound results in increased expression of FST mRNA] (PMID 23196670)
- AHR protein affects the reaction [the compound results in increased expression of NFE2L2 mRNA] (PMID 19497421)
- AHR protein affects the reaction [the compound results in increased expression of RACK1 protein] (PMID 16797713)
- AHR protein affects the susceptibility to the compound (PMID 10426807, 11259609, 14742689)
- AHR protein alternative form affects the reaction [the compound results in decreased expression of AKR1C3 mRNA] (PMID 21215274)
- AHR protein alternative form affects the reaction [the compound results in decreased expression of ALDH1B1 mRNA] (PMID 21215274)
- AHR protein alternative form affects the reaction [the compound results in decreased expression of ALG13 mRNA] (PMID 21215274)
- AHR protein alternative form affects the reaction [the compound results in decreased expression of ALKBH1 mRNA] (PMID 21215274)
- AHR protein alternative form affects the reaction [the compound results in decreased expression of ALOX15 mRNA] (PMID 21215274)
- AHR protein alternative form affects the reaction [the compound results in decreased expression of ARHGEF2 mRNA] (PMID 21215274)
- AHR protein alternative form affects the reaction [the compound results in decreased expression of ARL6IP1 mRNA] (PMID 21215274)
- AHR protein alternative form affects the reaction [the compound results in decreased expression of ARV1 mRNA] (PMID 21215274)
- AHR protein alternative form affects the reaction [the compound results in decreased expression of BACC1 mRNA] (PMID 21215274)
- AHR protein alternative form affects the reaction [the compound results in decreased expression of BCKDK mRNA] (PMID 21215274)
- AHR protein alternative form affects the reaction [the compound results in decreased expression of BIN3 mRNA] (PMID 21215274)
- AHR protein alternative form affects the reaction [the compound results in decreased expression of BMF mRNA] (PMID 21215274)
- AHR protein alternative form affects the reaction [the compound results in decreased expression of BPGM mRNA] (PMID 21215274)
- AHR protein alternative form affects the reaction [the compound results in decreased expression of C12H12ORF43 mRNA] (PMID 21215274)
- AHR protein alternative form affects the reaction [the compound results in decreased expression of C2CD2 mRNA] (PMID 21215274)
- AHR protein alternative form affects the reaction [the compound results in decreased expression of CABP1 mRNA] (PMID 21215274)
- AHR protein alternative form affects the reaction [the compound results in decreased expression of CADPS2 mRNA] (PMID 21215274)
- AHR protein alternative form affects the reaction [the compound results in decreased expression of CAR1 mRNA] (PMID 21215274)
- AHR protein alternative form affects the reaction [the compound results in decreased expression of CASK mRNA] (PMID 21215274)
- AHR protein alternative form affects the reaction [the compound results in decreased expression of CASP3 mRNA] (PMID 21215274)
- AHR protein alternative form affects the reaction [the compound results in decreased expression of CBY1 mRNA] (PMID 21215274)
- AHR protein alternative form affects the reaction [the compound results in decreased expression of CCND1 mRNA] (PMID 21215274)
- AHR protein alternative form affects the reaction [the compound results in decreased expression of CDC25B mRNA] (PMID 21215274)
- AHR protein alternative form affects the reaction [the compound results in decreased expression of CDC42EP1 mRNA] (PMID 21215274)
- AHR protein alternative form affects the reaction [the compound results in decreased expression of CDK5 mRNA] (PMID 21215274)
- AHR protein alternative form affects the reaction [the compound results in decreased expression of CDKN1A mRNA] (PMID 21215274)
- AHR protein alternative form affects the reaction [the compound results in decreased expression of CEP85 mRNA] (PMID 21215274)
- AHR protein alternative form affects the reaction [the compound results in decreased expression of CGN mRNA] (PMID 21215274)
- AHR protein alternative form affects the reaction [the compound results in decreased expression of CHKB mRNA] (PMID 21215274)
- AHR protein alternative form affects the reaction [the compound results in decreased expression of CIB2 mRNA] (PMID 21215274)
- AHR protein alternative form affects the reaction [the compound results in decreased expression of CIBAR1 mRNA] (PMID 21215274)
- AHR protein alternative form affects the reaction [the compound results in decreased expression of CIMAP1B mRNA] (PMID 21215274)
- AHR protein alternative form affects the reaction [the compound results in decreased expression of CKLF mRNA] (PMID 21215274)
- AHR protein alternative form affects the reaction [the compound results in decreased expression of CLDN1 mRNA] (PMID 21215274)
- AHR protein alternative form affects the reaction [the compound results in decreased expression of CLEC1B mRNA] (PMID 21215274)
- AHR protein alternative form affects the reaction [the compound results in decreased expression of CLK2 mRNA] (PMID 21215274)
- AHR protein alternative form affects the reaction [the compound results in decreased expression of CMYA5 mRNA] (PMID 21215274)
- AHR protein alternative form affects the reaction [the compound results in decreased expression of COMMD4 mRNA] (PMID 21215274)
- AHR protein alternative form affects the reaction [the compound results in decreased expression of COPS9 mRNA] (PMID 21215274)
- AHR protein alternative form affects the reaction [the compound results in decreased expression of CORO1C mRNA] (PMID 21215274)
- AHR protein alternative form affects the reaction [the compound results in decreased expression of CTNNBIP1 mRNA] (PMID 21215274)
- AHR protein alternative form affects the reaction [the compound results in decreased expression of CTSA mRNA] (PMID 21215274)
- AHR protein alternative form affects the reaction [the compound results in decreased expression of CXCL13 mRNA] (PMID 21215274)
- AHR protein alternative form affects the reaction [the compound results in decreased expression of CYYR1 mRNA] (PMID 21215274)
- AHR protein alternative form affects the reaction [the compound results in decreased expression of DAPK2 mRNA] (PMID 21215274)
- AHR protein alternative form affects the reaction [the compound results in decreased expression of DBNDD2 mRNA] (PMID 21215274)
- AHR protein alternative form affects the reaction [the compound results in decreased expression of DCAKD mRNA] (PMID 21215274)
- AHR protein alternative form affects the reaction [the compound results in decreased expression of DCTN3L1 mRNA] (PMID 21215274)
- AHR protein alternative form affects the reaction [the compound results in decreased expression of DCTN3 mRNA] (PMID 21215274)
- AHR protein alternative form affects the reaction [the compound results in decreased expression of DDX39A mRNA] (PMID 21215274)
- AHR protein alternative form affects the reaction [the compound results in decreased expression of DENND2D mRNA] (PMID 21215274)
- AHR protein alternative form affects the reaction [the compound results in decreased expression of DGKZ mRNA] (PMID 21215274)
- AHR protein alternative form affects the reaction [the compound results in decreased expression of DHODH mRNA] (PMID 21215274)
- AHR protein alternative form affects the reaction [the compound results in decreased expression of DIS3L mRNA] (PMID 21215274)
- AHR protein alternative form affects the reaction [the compound results in decreased expression of DMPK mRNA] (PMID 21215274)

Compound: Tetrachlorodibenzodioxin (MeSH D013749)
